An enzyme

Reaction
- ATP + a protein = ADP + a phosphoprotein

Reactions in KEGG
- ATP + Protein <=> ADP + Phosphoprotein (R00162)

Substrates
- ATP; protein

Products
- ADP; phosphoprotein

This enzyme is mitogen-activated protein kinase kinase kinase.
EC 2.7.11.25
Class: Transferases > Transferring phosphorus-containing groups > Protein-serine/threonine kinases
Systematic name: ATP:protein phosphotransferase (MAPKKKK-activated)
Also called: cMos; cRaf; MAPKKK; MAP3K; MAP kinase kinase kinase; MEKK; MEKK1; MEKK2; MEKK3; MEK kinase; Mil/Raf; MLK-like mitogen-activated protein triple kinase; MLTK; MLTKa; MLTKb; REKS; STK28

Comment
- This enzyme phosphorylates and activates its downstream protein kinase, EC 2.7.12.2, mitogen-activated protein kinase kinase (MAPKK) but requires MAPKKKK for activation. Some members of this family can be activated by p21-activated kinases (PAK/STE20) or Ras. While c-Raf and c-Mos activate the classical MAPK/ERK pathway, MEKK1 and MEKK2 preferentially activate the c-Jun N-terminal protein kinase(JNK)/stress-activated protein kinase (SAPK) pathway [2]. Mitogen-activated protein kinase (MAPK) signal transduction pathways are among the most widespread mechanisms of cellular regulation. Mammalian MAPK pathways can be recruited by a wide variety of stimuli including hormones (e.g. insulin and growth hormone), mitogens (e.g. epidermal growth factor and platelet-derived growth factor), vasoactive peptides (e.g. angiotensin-II and endothelin), inflammatory cytokines of the tumour necrosis factor (TNF) family and environmental stresses such as osmotic shock, ionizing radiation and ischaemic injury.

Orthologs
- sterile alpha motif and leucine zipper containing kinase AZK (ZAK, MLTK, K04424): human MAP3K20; Arabidopsis AT5G11850
- mitogen-activated protein kinase kinase kinase 1 (MAP3K1, MEKK1, K04416): human MAP3K1
- mitogen-activated protein kinase kinase kinase 13 (MAP3K13, LZK, K04422): human MAP3K13
- mitogen-activated protein kinase kinase kinase 2 (MEKK2, K20605): Arabidopsis MAPKKK9
- mitogen-activated protein kinase kinase kinase (BCK1, K11229): budding yeast BCK1
- mitogen-activated protein kinase kinase kinase 9 (MAP3K9, MLK1, K04417): human MAP3K9
- mitogen-activated protein kinase kinase kinase 15 (MAP3K15, K13986): human MAP3K15
- mitogen-activated protein kinase kinase kinase ANP1 (ANP1, K20606): Arabidopsis NP1, NP2, NP3
- mitogen-activated protein kinase kinase kinase MLK4 (MLK4, KIAA1804, K17534): human MAP3K21
- mitogen-activated protein kinase kinase kinase 4 (MAP3K4, MEKK4, K04428): human MAP3K4
- mitogen-activated protein kinase kinase kinase 3 (MAP3K3, MEKK3, K04421): human MAP3K3; Arabidopsis MAP3KA
- mitogen-activated protein kinase kinase kinase 14 (MAP3K14, NIK, K04466): human MAP3K14
- mitogen-activated protein kinase kinase kinase 12 (MAP3K12, MUK, K04423): human MAP3K12
- mitogen-activated protein kinase kinase kinase YODA (YDA, K20717): Arabidopsis YDA
- mitogen-activated protein kinase kinase kinase 19 (MAP3K19, YSK4, K17533): human MAP3K19
- mitogen-activated protein kinase kinase kinase 8 (MAP3K8, COT, K04415): human MAP3K8
- mitogen-activated protein kinase kinase kinase 11 (MAP3K11, MLK3, K04419): human MAP3K11
- mitogen-activated protein kinase kinase kinase (SSK2, K11230): budding yeast SSK22, SSK2
- mitogen-activated protein kinase kinase kinase 5 (MAP3K5, ASK1, K04426): human MAP3K5
- mitogen-activated protein kinase kinase kinase 7 (MAP3K7, TAK1, K04427): human MAP3K7
- mitogen-activated protein kinase kinase kinase 1 (MEKK1, K13414): Arabidopsis MEKK1
- mitogen-activated protein kinase kinase kinase 6 (MAP3K6, ASK2, K04425): human MAP3K6
- mitogen-activated protein kinase kinase kinase 10 (MAP3K10, MLK2, K04418): human MAP3K10
- mitogen-activated protein kinase kinase kinase (STE11, K11228): budding yeast STE11
- mitogen-activated protein kinase kinase kinase 2 (MAP3K2, MEKK2, K04420): human MAP3K2

History
- EC 2.7.11.25 created 2005 (EC 2.7.1.37 part-incorporated 2005)

References
- Wang XS et al. Molecular cloning and characterization of a novel protein kinase with a catalytic domain homologous to mitogen-activated protein kinase kinase kinase. J Biol Chem 271:31607-11 (1996) PMID:8940179
- Gotoh I et al. Identification and characterization of a novel MAP kinase kinase kinase, MLTK. J Biol Chem 276:4276-86 (2001) PMID:11042189
- Vojtek AB et al. Mammalian Ras interacts directly with the serine/threonine kinase Raf. Cell 74:205-14 (1993) PMID:8334704
